Reaction: Paromomycin II <=> 5'''-epi-Lividomycin B
KEGG reaction R11287

Equation
Paromomycin II <=> 5'''-epi-Lividomycin B

Compounds
* Paromomycin II (C17712, C23H45N5O14)
* 5'''-epi-Lividomycin B (C21264, C23H45N5O13)

Substrate-product pairs
* Paromomycin II / 5'''-epi-Lividomycin B (RC00613)

Pathways
* Neomycin, kanamycin and gentamicin biosynthesis (map00524)
* Biosynthesis of secondary metabolites (map01110)

Orthologs
* oxidoreductase (livW, K20586)
* dehydrogenase (livY, K20587)

Comment
* incomplete reaction
* two-step dehydroxylation by LivW+LivY

References
* Clausnitzer D et al. The oxidoreductases LivQ and NeoQ are responsible for the different 6'-modifications in the aminoglycosides lividomycin and neomycin. J Appl Microbiol 111:642-51 (2011) PMID:21689223
